Mrc2
Organism: Mus musculus
Protein name: C-type mannose receptor 2

Ligands in cell-cell communication lists:
- Plau (Urokinase-type plasminogen activator): listed by Cain 2020, CellTalkDB, OmniPath ligrecextra, Skelly 2018; PMID 11413046
- Cer1 (Cerberus): listed by LIANA mouse consensus
- Lgals3 (Galectin-3): listed by NicheNet v1; predicted